glycine betaine biosynthesis IV (from glycine) (MetaCyc pathway; reactions matched in BKMS-react)

- glycine/sarcosine N-methyltransferase (EC 2.1.1.156); glycine/sarcosine/dimethylglycine N-methyltransferase (EC 2.1.1.162); glycine N-methyltransferase (EC 2.1.1.20) [Homo sapiens GNMT; Mus musculus Gnmt]: S-adenosyl-L-methionine + glycine = S-adenosyl-L-homocysteine + sarcosine
   note: further methylation of sarcosine to N,N-dimethylglycine (ec 2.1.1.156, see R07243); natural substrates
   ids: KEGG R00367; MetaCyc GLYCINE-N-METHYLTRANSFERASE-RXN; SABIO-RK 834; BRENDA BR43887
- glycine/sarcosine N-methyltransferase (EC 2.1.1.156); sarcosine/dimethylglycine N-methyltransferase (EC 2.1.1.157); glycine/sarcosine/dimethylglycine N-methyltransferase (EC 2.1.1.162); no enzyme assigned: S-adenosyl-L-methionine + sarcosine = S-adenosyl-L-homocysteine + N,N-dimethylglycine
   note: Unlike EC 2.1.1.156 (glycine/sarcosine N-methyltransferase), EC 2.1.1.157 (sarcosine/dimethylglycine N-methyltransferase) and EC 2.1.1.161 (dimethylglycine N-methyltransferase), this enzyme, from the halophilic methanoarchaeon Methanohalophilus portucalensis, can methylate glycine and all of its intermediates to form the compatible solute betaine |CITS: [17098399]|.; natural substrates
   ids: KEGG R07243; MetaCyc RXN-9679; BRENDA BR48619
- sarcosine/dimethylglycine N-methyltransferase (EC 2.1.1.157); dimethylglycine N-methyltransferase (EC 2.1.1.161); glycine/sarcosine/dimethylglycine N-methyltransferase (EC 2.1.1.162): S-adenosyl-L-methionine + N,N-dimethylglycine = S-adenosyl-L-homocysteine + betaine + H+
   note: natural substrates
   ids: KEGG R07244; MetaCyc RXN-9680; BRENDA BR48621
Gene names in square brackets are Swiss-Prot proteins with that EC number.